Reaction: H(+) + androst-4-ene-3,11,17-trione + NADPH = 5alpha-androstan-3,11,17-trione + NADP(+)
Mass and charge balanced.
Compounds:
- H(+) (MNXM1; mnx:PROTON), H, charge 1, SMILES [H+]
- androst-4-ene-3,11,17-trione (MNXM5604; chebi:2495), C19H24O3, charge 0, SMILES C[C@]12CCC(=O)C=C1CC[C@@H]1[C@@H]2C(=O)C[C@]2(C)C(=O)CC[C@@H]12
- NADPH (MNXM738702; chebi:57783), C21H26N7O17P3, charge -4, SMILES NC(=O)C1=CN([C@@H]2O[C@H](COP(=O)([O-])OP(=O)([O-])OC[C@H]3O[C@@H](N4C=NC5=C4N=CN=C5N)[C@H](OP(=O)([O-])[O-])[C@@H]3O)[C@@H](O)[C@H]2O)C=CC1
- 5alpha-androstan-3,11,17-trione (MNXM38334; chebi:34463), C19H26O3, charge 0, SMILES C[C@]12CCC(=O)C[C@@H]1CC[C@@H]1[C@@H]2C(=O)C[C@]2(C)C(=O)CC[C@@H]12
- NADP(+) (MNXM5; chebi:58349), C21H25N7O17P3, charge -3, SMILES NC(=O)C1=CC=C[N+]([C@@H]2O[C@H](COP(=O)([O-])OP(=O)([O-])OC[C@H]3O[C@@H](N4C=NC5=C4N=CN=C5N)[C@H](OP(=O)([O-])[O-])[C@@H]3O)[C@@H](O)[C@H]2O)=C1

The same reaction in each source database:
- MetaCyc: 11-oxo-5alpha-androstanedione + NADP+ <= 11-oxoandrostenedione + NADPH + H+

Names: 3-oxo-5alpha-steroid 4-dehydrogenase (NADP(+))
EC numbers: 1.3.1.22 (3-oxo-5alpha-steroid 4-dehydrogenase (NADP(+)))
Source identifiers: MetaCyc RXN-22005
MetaNetX MNXR193598
